EC 4.2.3.27: isoprene synthase (BRENDA) (part 1 of 2)
BRENDA pathways: mevalonate metabolism
KEGG pathways: Biosynthesis of secondary metabolites; Terpenoid backbone biosynthesis
MetaCyc pathways: isoprene biosynthesis I; isoprene biosynthesis II (engineered)

Sivy, T.L.; Shirk, M.C.; Fall, R. Isoprene synthase activity parallels fluctuations of isoprene release during growth of Bacillus subtilis (2002), Biochem. Biophys. Res. Commun., 294, 71-75.
Organisms: Bacillus subtilis, Bacillus subtilis 6051
Natural substrates and products: dimethylallyl diphosphate => isoprene + diphosphate (in presence of a divalent cation) [Bacillus subtilis, Bacillus subtilis 6051]; the enzyme activity parallels fluctuations of isoprene release during growth of Bacillus subtilis and is highly regulated, overview [Bacillus subtilis, Bacillus subtilis 6051]
Metals and ions: Mg2+ (activates at low concentration below 0.1 mM, inhibits at higher concentrations) [Bacillus subtilis]; Mn2+ (activates at low concentration below 0.1 mM, inhibits at higher concentrations) [Bacillus subtilis]; the enzyme requires low levels of divalent cations [Bacillus subtilis]
Inhibitors (-): 1,10-phenanthroline (weak, 20% inhibition at 10 mM) [Bacillus subtilis]; Ca2+ (inhibitory at higher concentrations) [Bacillus subtilis]; Co2+ (inhibits at 1 mM) [Bacillus subtilis]; EDTA (40% inhibition at 1 mM, 70% inhibition at 10 mM) [Bacillus subtilis]; Fe2+ (inhibits at 1 mM) [Bacillus subtilis]; Mg2+ (activates at low concentration below 0.1 mM, inhibits at higher concentrations) [Bacillus subtilis]; Mn2+ (activates at low concentration below 0.1 mM, inhibits at higher concentrations) [Bacillus subtilis]; no inhibition by EGTA [Bacillus subtilis]; Zn2+ (inhibits at 1 mM) [Bacillus subtilis]
pH optimum: 6.2 [Bacillus subtilis]
pH range: pH profile [Bacillus subtilis]
Temperature optimum: 37 °C (assay at) [Bacillus subtilis]
Stability: the enzyme activity is very labile and only reproducibly detected when suitable protectants are used in the extraction buffer, especially PMSF is highly stabilizing [Bacillus subtilis]
Purification: native enzyme partially by anion exchange chromatography [Bacillus subtilis]

Schnitzler, J.P.; Arenz, R.; Steinbrecher, R.; Lehning, A. Characterization of an isoprene synthase from leaves of Quercus petraea (1996), Bot. Acta, 109, 216-221.
Organisms: Quercus petraea
Natural substrates and products: dimethylallyl diphosphate -> isoprene + diphosphate
Metals and ions: Mg2+ (the enzyme is strictly dependent on divalent cations, Mg2+ is the most effective)
Source tissue: leaf
Molecular weight: 90000-100000 Da (gel filtration)
pH optimum: 8.5
Temperature optimum: 35 °C
Purification: native enzyme from leaves

Sasaki, K.; Ohara, K.; Yazaki, K. Gene expression and characterization of isoprene synthase from Populus alba (2005), FEBS Lett., 579, 2514-2518.
Organisms: Populus alba
Protein: ISPS (Q50L36) (gene ispS; gene ispS)
Natural substrates and products: dimethylallyl diphosphate -> isoprene + diphosphate
Substrates and products: dimethylallyl diphosphate -> isoprene + diphosphate (the enzyme is absolutely specific for dimethylally diphosphate; product: product identification); substrate specifcity, no enzymatic activity with isoprenyl diphosphate or geranyl diphosphate as substrates, overview
Metals and ions: Co2+ (activates, 23% of the activity with Mg2+); Fe2+ (2% of the activity with Mg2+); Mg2+ (activates at 20 mM, best divalent cation); Mn2+ (activates, 34% of the activity with Mg2+); the enzyme requires divalent cations, no activity with Cu2+ and Ca2+; Ni2+ (2% of the activity with Mg2+); Zn2+ (3% of the activity with Mg2+)
Activators (+): the enzyme is induced by heat stress and continuous light irradiation
Inhibitors (-): enzyme expression is highly reduced in the dark
Specific activity: 0.00039 µmol/min/mg (leaf cell culture)
Localisation: plastid (the enzyme contains a plastidial targeting sequence)
Source tissue: cell culture (from leaves); leaf
Post-translational modification: proteolytic modification (the enzyme contains a plastidial targeting sequence)
Subunits: the enzyme contains the aspartate-rich motif DDxxD
pH optimum: 8 (recombinant enzyme)
pH range: 6.5-9.5 (activity range)
Temperature optimum: 40 °C (recombinant enzyme)
Temperature range: 25-50 °C (about half-maximal activity at 25°C and 50°C, temperature profile)
Cloning: gene ispS, DNA and amino acid sequence determination and analysis, expression in Escherichia coli, expression as GFP-fusion protein in onion peels and tobacco leaves, transformations by particle bombardement
Purification: recombinant enzyme from Escherichia coli
Names used: ISPS

Silver, G.M.; Fall, R. Characterization of aspen isoprene synthase, an enzyme responsible for leaf isoprene emission to the atmosphere (1995), J. Biol. Chem., 270, 13010-13016.
Organisms: Populus tremuloides
Natural substrates and products: dimethylallyl diphosphate => isoprene + diphosphate
Substrates and products: dimethylallyl diphosphate => isoprene + diphosphate (product: product stoichiometry determination, isoprene is volatile 2-methyl-1,3-butadiene emitted by the plant into the atmosphere, where it plays an important role, the enzyme is positively regulated by light)
Metals and ions: Mg2+ (dependent on); Mn2+ (can substitute for Mg2+); the enzyme is strictly dependent on divalent cations, no activity with Zn2+ and Ca2+
Activators (+): the enzyme is positively regulated by light
Inhibitors (-): dimethylallyl diphosphate (substrate inhibition above 10 mM)
KM: 8 mM for dimethylallyl diphosphate
kcat: 1.7 s-1 for dimethylallyl diphosphate
Specific activity: 0.521 µmol/min/mg (purified enzyme)
Source tissue: leaf
Subunits: dimer (1 * 58000 + 1 * 63000, SDS-PAGE)
Molecular weight: 58000 Da (1 * 58000 + 1 * 63000, SDS-PAGE); 63000 Da (1 * 58000 + 1 * 63000, SDS-PAGE); 98000-137000 Da (gel filtration)
pH optimum: 8 (assay at)
Temperature optimum: 32 °C (assay at)
pI: 4.7 (isoelectric focusing)
Stability: glycerol stabilizes the enzyme in the early stages of purification, PEG in the late stages
Purification: native enzyme 4000fold from leaves to homogeneity, ammonium sulfate fractionation of cell-free supernatant, dialysis, ion exchange chromatography, ultrafiltration, and gel filtration

Lehning, A.; Zimmer, I.; Steinbrecher, R.; Bruggemann, N.; Schnitzler, J.P. Isoprene synthase activity and its relation to isoprene emission in Quercus robur L. leaves (1999), Plant Cell Environ., 22, 495-504.
Organisms: Quercus robur
Natural substrates and products: dimethylallyl diphosphate; comment, then products: the enzyme is positively regulated by light isoprene + diphosphate isoprene is emitted into the atmosphere following a diurnal cycle in vivo
Substrates and products: dimethylallyl diphosphate => isoprene + diphosphate i.e. 2-methyl-1,3-butadiene, product determination by gas chromatography; dimethylallyl diphosphate the enzyme is positively regulated by light; products: isoprene + diphosphate isoprene is emitted into the atmosphere following a diurnal cycle in vivo
Metals and ions: Mg2+ dependent on
Activators (+): enzyme activity is induced by light, positive regulation
Source tissue: leaf
Temperature optimum: 50
Storage: -80°C, 30-60°C ammonium sulfate fraction, resuspended in 50 mM Tris-HCl, pH 8.5, 20 mM MgCl2, 5% glycerol, 2 mM DTT, stable
Purification: native enzyme partially from leaves by ammonium sulfate fractionation
Organism: penduculate oak
Specific activity (µmol/min/mg): Quercus robur is a strong emitter of isoprene, measurements of three trees over three days Quercus robur; 0.333 partially purified enzyme
Temperature Range [°C]: 15 50 exponential increase of activity from 15°C to 40°C, optimum activity at 50°C, inactivation at 60°C
pH Optimum: 7.3 first optimum; 7.7 second optimum
pH Range: 6.3 9.2 sharp decrease in activity below pH 6.3

Calfapietra, C.; Wiberley, A.E.; Falbel, T.G.; Linskey, A.R.; Mugnozza, G.S.; Karnosky, D.F.; Loreto, F.; Sharkey, T.D. Isoprene synthase expression and protein levels are reduced under elevated O3 but not under elevated CO2 (FACE) in field-grown aspen trees (2007), Plant Cell Environ., 30, 654-661.
Organisms: Populus tremuloides
Natural substrates and products: dimethylallyl diphosphate => isoprene + diphosphate (product: isoprene is emitted into the atmosphere following a diurnal cycle in vivo)
Substrates and products: dimethylallyl diphosphate => isoprene + diphosphate
Inhibitors (-): enzyme expression and protein levels are highly reduced under elevated O3 but not under elevated CO2 in field-grown aspen trees
Source tissue: leaf
Cloning: expression analysis under different atmospheric conditions, overview, expression of the His-tagged ISPS in Escherichia coli strain BL21(DE3)
Purification: recombinant His-tagged ISPS from Escherichia coli strain BL21(DE3) by nickel affinity chromatography
Names used: ISPS

Kuzma, J.; Fall, R. Leaf isoprene emission rate is dependent on leaf development and the level of isoprene synthase (1993), Plant Physiol., 101, 435-440.
Organisms: Mucuna sp.
Protein: velvet bean
Natural substrates and products: dimethylallyl diphosphate => isoprene + diphosphate (product: isoprene is emmitted to the atmosphere)
Substrates and products: dimethylallyl diphosphate => isoprene + diphosphate (product: i.e. 2-methyl-1,3-butadiene)
Metals and ions: Ca2+ (stimulates at up to 2 mM, inhibits at 2-30 mM); Mg2+ (dependent on, best at 15 mM, 20fold higher activity compared to Mn2+); Mn2+ (can partially substitute for Mg2+, 20fold lower activity compared to Mg2+)
Activators (+): the enzyme is positively regulated by light
Inhibitors (-): Ca2+ (stimulates at up to 2 mM, inhibits at 2-30 mM)
Specific activity: activity and isoprene emission during leaf development, overview
Source tissue: leaf (activity during leaf development, highest activity an isoprene emission in about 14-days-old leaves, overview)
pH optimum: 7.8-8.5
pH range: 5.4-11.2
Temperature optimum: 30 °C (assay at)
Purification: native enzyme partially by ammonium sulfate fractionation and anion exchange chromatography

Wildermuth, M.C.; Fall, R. Light-dependent isoprene emission (characterization of a thylakoid-bound isoprene synthase in Salix discolor chloroplasts) (1996), Plant Physiol., 112, 171-182.
Organisms: Salix discolor
Protein: soluble and membrane-bound isozymes
Natural substrates and products: dimethylallyl diphosphate => isoprene + diphosphate (light-dependent regulation of the thylakoid membrane-bound enzyme, overview; product: isoprene is a volatile product emmitted to the atmosphere)
Substrates and products: dimethylallyl diphosphate => isoprene + diphosphate (product: i.e. 2-methyl-1,3-butadiene)
Metals and ions: Mg2+ (dependent on, optimal at 10-15 mM, activity profile at 0-25 mM MgCl2); Mn2+ (can substitute for Mg2+); no effect by Ca2+
Activators (+): light-dependent regulation of the thylakoid membrane-bound enzyme, overview
KM: 8 mM for dimethylallyl diphosphate (pH 7.8)
Specific activity: activity in subcellular fractions during partial purification, overview
Localisation: chloroplast; study of subcellular localization, overview; soluble (soluble enzyme form); thylakoid membrane (tightly membrane-bound enzyme form with a stromal facing, accessible to trypsin treatment)
Source tissue: leaf
pH optimum: 10

Wildermuth, M.C.; Fall, R. Biochemical characterization of stromal and thylakoid-bound isoforms of isoprene synthase in willow leaves (1998), Plant Physiol., 116, 1111-1123.
Organisms: Salix discolor
Protein: soluble and membrane-bound isozymes
Natural substrates and products: dimethylallyl diphosphate => isoprene + diphosphate (light- and age-dependent regulation of the thylakoid membrane-bound enzyme, the relation of soluble and membrane-bound isozymes is not affected by light and leaf age, overview; product: isoprene is a volatile product emmitted to the atmosphere)
Substrates and products: dimethylallyl diphosphate => isoprene + diphosphate (product: i.e. 2-methyl-1,3-butadiene)
Metals and ions: Mg2+ (dependent on, isozyme activity profiles, optimal at 10-20 mM)
Inhibitors (-): diethyldicarbonate (34-59% inhibition at 1.1 mM, dimethylally diphosphate and Mg2+ protect the soluble enzyme, but not the solubilized thylakoid membrane isozyme); diphosphate (69-100% inhibition); no inhibition by phosphate; NEM (complete inactivation at 1.1 mM, dimethylally diphosphate and Mg2+ protect the isozyme partially); Phenylglyoxal (50 mM, complete inactivation, dimethylally diphosphate and Mg2+ protect the isozyme partially)
KM: soluble and membrane-bound isozymes
Specific activity: 0.001 µmol/min/mg (purified thylakoid membrane-bound isozyme); 0.011 µmol/min/mg (purified soluble isozyme)
Localisation: chloroplast (soluble and membrane-bound isozymes); chloroplast stroma (soluble isozyme); soluble (soluble enzyme form); thylakoid membrane (tightly membrane-bound isozyme with a stromal facing, membrane association via a membrane tail, accessible to trypsin treatment)
Source tissue: leaf
pH optimum: 8 (soluble isozyme); 10 (thylakoid membrane-bound isozyme)
Temperature optimum: 35 °C (assay at)
Purification: separation of soluble and membrane-bound isozymes, by ammonium sulfate fractionation, chloroplast preparation, PEG precipitation, hydrophobic interaction and ion exchange chromatography, and gel filtration, the thylakoid membrane isozyme is irreversibly solubilized by pH 10.0 treatment, overview

Silver, G.M.; Fall, R. Enzymatic synthesis of isoprene from dimethylallyl diphosphate in aspen leaf extracts (1991), Plant Physiol., 97, 1588-1591.
Organisms: Populus tremuloides
Natural substrates and products: dimethylallyl diphosphate => isoprene + diphosphate; the acid-catalyzed non-enzymatic conversion of dimethylallyl diphosphate is negligible at physiologic pH
Substrates and products: dimethylallyl diphosphate => isoprene + diphosphate (product: i.e. 2-methyl-1,3-butadiene, volatile product, product determination by gas chromatography)
Metals and ions: Mg2+ (dependent on)
Source tissue: leaf
pH optimum: 7-9
pH range: 5.5-10
Temperature optimum: 28 °C (assay at)
Storage: -70°C, partially purified enzyme, 40-55% ammonium sulfate fraction, in phosphate buffered saline, pH 7.4, 1mM DTT, stable for at least 1 month
Purification: native enzyme partially from leaves by ammonium sulfate fractionation

Monson, R.K.; Jaeger, C.H.; Adams, W.W.; Driggers, E.M.; Silver, G.M.; Fall, R. Relationships among isoprene emission rate, photosynthesis, and isoprene synthase activity as influenced by temperature (1992), Plant Physiol., 98, 1175-1180.
Organisms: Mucuna pruriens
Protein: var. utilis
Natural substrates and products: dimethylallyl diphosphate => isoprene + diphosphate (product: isoprene is emmitted to the atmosphere)
Substrates and products: dimethylallyl diphosphate => isoprene + diphosphate (product: i.e. 2-methyl-1,3-butadiene, product determination by gas chromatography)
Metals and ions: Mg2+
Activators (+): enzyme activity is induced by light, positive regulation
Source tissue: leaf
Temperature optimum: 40-45 °C (optimal temperature for isoprene emission in vivo in warm and cooler regions, respectively)
Temperature range: 26-45 °C (no activity in vivo below 20°C and above 45°C, temperature dependence of activity, it is not closely related to electron flux or CO2 assimilation arte, overview)

Miller, B.; Oschinski, C.; Zimmer, W. First isolation of an isoprene synthase gene from poplar and successful expression of the gene in Escherichia coli (2001), Planta, 213, 483-487.
Organisms: Populus tremula x Populus alba
Protein: ISPS (Q9AR86) (precursor)
Natural substrates and products: dimethylallyl diphosphate => isoprene + diphosphate (product: isoprene is a volatile product emmitted to the atmosphere)
Substrates and products: dimethylallyl diphosphate => isoprene + diphosphate (product: i.e. 2-methyl-1,3-butadiene)
Metals and ions: Mg2+ (dependent on, the enzyme contains the Mg2+-binding DDXXD motif, typical for monoterpene synthases); Mn2+ (can substitute for Mg2+)
Specific activity: 0.012-0.156 µmol/min/mg (purified recombinant enzyme with or without leader sequence)
Localisation: chloroplast (the enzyme contains a plastidial leader sequence)
Post-translational modification: proteolytic modification (the enzyme contains a plastidial leader sequence)
Subunits: the enzyme contains the Mg2+-binding DDXXD motif, typical for monoterpene synthases
Temperature optimum: 40 °C (assay at)
Cloning: gene ispS, DNA and amino acid sequence determination and analysis, sequence comparisons, expression of His-tagged enzyme with or without leader sequence in Escherichia coli strain TG1
Purification: recombinant His-tagged enzyme from Escherichia coli strain TG1

Schnitzler, J.P.; Zimmer, I.; Bachl, A.; Arend, M.; Fromm, J.; Fischbach, R.J. Biochemical properties of isoprene synthase in poplar (Populus x canescens) (2005), Planta, 222, 777-786.
Organisms: Populus tremula x Populus alba
Natural substrates and products: dimethylallyl diphosphate => isoprene + diphosphate (substrate limitations can be responsible for great variations of enzyme activity from leaf to leaf; product: isoprene is a volatile product emmitted to the atmosphere)
Substrates and products: dimethylallyl diphosphate => isoprene + diphosphate (product: i.e. 2-methyl-1,3-butadiene)
Metals and ions: Mg2+ (dependent on, optimal at 20 mM)
Inhibitors (-): no inhibition by PMSF
KM: 1.2 mM for dimethylallyl diphosphate (pH 7.8, 40°C, recombinant C-terminally His-tagged enzyme); 2.45 mM for dimethylallyl diphosphate (pH 7.8, 40°C, native enzyme); 3.1 mM for dimethylallyl diphosphate (pH 7.8, 40°C, recombinant N-terminally His-tagged enzyme); 3.68 mM for dimethylallyl diphosphate (pH 7.8, 40°C, recombinant untagged enzyme)
Localisation: chloroplast (the enzyme is localized in the stroma and is also attached to the stromal side of the thylkaoid membrane); subcellular localization study, overview
Source tissue: leaf
Subunits: monomer (1 * 68000, C-terminally His-tagged enzyme, SDS-PAGE, 1 * 78000, N-terminally His-tagged enzyme, SDS-PAGE)
Molecular weight: 52000 Da (native enzyme, gel filtration); 53000 Da (recombinant untagged enzyme, gel filtration); 62000 Da (recombinant untagged enzyme, native PAGE); 68000 Da (1 * 68000, C-terminally His-tagged enzyme, SDS-PAGE, 1 * 78000, N-terminally His-tagged enzyme, SDS-PAGE); 78000 Da (1 * 68000, C-terminally His-tagged enzyme, SDS-PAGE, 1 * 78000, N-terminally His-tagged enzyme, SDS-PAGE)
pH optimum: 7.8-8.5 (recombinant C-terminally His-tagged enzyme, recombinant untagged enzyme, and native enzyme); 9 (recombinant N-terminally His-tagged enzyme)
Temperature optimum: 40 °C (recombinant N-terminally His-tagged enzyme, recombinant untagged enzyme, and native enzyme); 40-50 °C (recombinant C-terminally His-tagged enzyme)
Temperature range: 40-55 °C (recombinant N-terminally His-tagged enzyme, recombinant untagged enzyme, and native enzyme); 40-60 °C (recombinant C-terminally His-tagged enzyme)
Cloning: gene ispS, expression of N-terminally or C-terminally His-tagged enzyme without plastidial targeting sequence in Escherichia coli strain TG1
Purification: native enzyme partially from leaves, recombinant His-tagged enzyme without plastidial targeting sequence from Escherichia coli strain TG1 by nickel affinity chromatography
Names used: ISPS

Sharkey, T.D.; Wiberley, A.E.; Donohue, A.R. Isoprene emission from plants: why and how (2008), Ann. Bot., 101, 5-18.
Organisms: Embryophyta, Populus alba, Populus tremula x Populus alba, Populus tremuloides, Populus trichocarpa, Pueraria montana var. lobata
Natural substrates and products: dimethylallyl diphosphate -> isoprene + diphosphate [Embryophyta, Populus alba, Pueraria montana var. lobata, Populus tremula x Populus alba, Populus trichocarpa, Populus tremuloides]
Inhibitors (-): Ozone [Embryophyta, Populus alba, Populus tremula x Populus alba, Populus tremuloides, Populus trichocarpa, Pueraria montana var. lobata]
Source tissue: leaf [Embryophyta, Populus alba, Pueraria montana var. lobata, Populus tremula x Populus alba, Populus trichocarpa, Populus tremuloides]; stem [Embryophyta, Populus alba, Pueraria montana var. lobata, Populus tremula x Populus alba, Populus trichocarpa, Populus tremuloides]
Names used: isoprene synthase [Embryophyta, Populus alba, Pueraria montana var. lobata, Populus tremula x Populus alba, Populus trichocarpa, Populus tremuloides]; ISPS [Embryophyta, Populus alba, Pueraria montana var. lobata, Populus tremula x Populus alba, Populus trichocarpa, Populus tremuloides]

Brilli, F.; Barta, C.; Fortunati, A.; Lerdau, M.; Loreto, F.; Centritto, M. Response of isoprene emission and carbon metabolism to drought in white poplar (Populus alba) saplings (2007), New Phytol., 175, 244-254.
Organisms: Populus alba
Natural substrates and products: dimethylallyl diphosphate -> isoprene + diphosphate
Inhibitors (-): ISPS activity is inhibited by mild drought
Specific activity: 0.000024 µmol/min/mg (fraction of transpirable soil water, FTSW, 5%); 0.000036 µmol/min/mg (fraction of transpirable soil water, FTSW, 10%); 0.000066 µmol/min/mg (fraction of transpirable soil water, FTSW, 30%); 0.000096 µmol/min/mg (14 days after recovery, DAR); 0.00012 µmol/min/mg (2 days after recovery, DAR); 0.000138 µmol/min/mg (fraction of transpirable soil water, FTSW, 100%)
Source tissue: leaf
pH optimum: 8 (isoprene synthase buffer)
Names used: isoprene synthase; ISPS

Wiberley, A.E.; Donohue, A.R.; Meier, M.E.; Westphal, M.M.; Sharkey, T.D. Regulation of isoprene emission in Populus trichocarpa leaves subjected to changing growth temperature (2008), Plant Cell Environ., 31, 258-267.
Organisms: Populus trichocarpa
Natural substrates and products: dimethylallyl diphosphate -> isoprene + diphosphate
KM: 0.32 mM for dimethylallyl diphosphate
kcat: 1.9 s-1 for dimethylallyl diphosphate
Source tissue: leaf
pH optimum: 8 (activity assay)
Cloning: into the pET28a vector for production of a polyclonal primary antibody
Names used: isoprene synthase

Sasaki, K.; Saito, T.; Laemsae, M.; Oksman-Caldentey, K.M.; Suzuki, M.; Ohyama, K.; Muranaka, T.; Ohara, K.; Yazaki, K. Plants utilize isoprene emission as a thermotolerance mechanism (2007), Plant Cell Physiol., 48, 1254-1262.
Organisms: Populus alba
Protein: ISPS (Q50L36)
Natural substrates and products: dimethylallyl diphosphate -> isoprene + diphosphate
Metals and ions: Mg2+
Specific activity: 1500 µmol/min/mg (cell free exract from leaf transformants); 4967 µmol/min/mg (native level in Populus alba leaves)
Localisation: plastid
Source tissue: leaf
pH optimum: 8 (activity assay)
Temperature optimum: 40 °C (activity assay, volatile compounds of the reaction are trapped with Solid-Phase Micro Extraction fiber, which is directly injected to a gas-liqiud chromatograph)
Cloning: the plasmid pGWB2-PaIspS is introduced via Agrobacterium tumefaciens into Arabidopsis plants
Names used: isoprene synthase

Loivamaeki, M.; Louis, S.; Cinege, G.; Zimmer, I.; Fischbach, R.J.; Schnitzler, J.P. Circadian rhythms of isoprene biosynthesis in grey poplar leaves (2007), Plant Physiol., 143, 540-551.
Organisms: Populus tremula x Populus alba
Protein: ISPS (Q7XAS7) (Grey poplar)
Natural substrates and products: dimethylallyl diphosphate -> isoprene + diphosphate
Activators (+): light
kcat: turnover values ranging from 3.7 to 5.1 mmol isoprene mol-1 ISPS under darkness, long-day conditions, i.e. 16 h light, 8 h dark, and continuous light conditions
Specific activity: 0.000024 µmol/min/mg (continuous light condition, time curve over 72h, experiment 2); 0.000027 µmol/min/mg (continuous dark condition, time curve over 72h); 0.000036 µmol/min/mg (continuous light condition, time curve over 72h, experiment 1)
pH optimum: 8 (activity assay)
Names used: isoprene synthase; ISPS; PcISPS

Loivamaeki, M.; Gilmer, F.; Fischbach, R.J.; Soergel, C.; Bachl, A.; Walter, A.; Schnitzler, J.P. Arabidopsis, a model to study biological functions of isoprene emission? (2007), Plant Physiol., 144, 1066-1078.
Organisms: Arabidopsis thaliana
Protein: transgenic, transformend with Grey poplar ISPS
Natural substrates and products: dimethylallyl diphosphate -> isoprene + diphosphate
Specific activity: 0.000006 µmol/min/mg (PcISPS activity detected from 2-week-old plant material, Arabidopsis thaliana line 5); 0.000012 µmol/min/mg (PcISPS activity detected from 2-week-old plant material, Arabidopsis thaliana line 10); 0.000042 µmol/min/mg (PcISPS activity detected from 2-week-old plant material, Arabidopsis thaliana line 3); 0.000072 µmol/min/mg (PcISPS activity detected from 2-week-old plant material, Arabidopsis thaliana line 9); 0.00014 µmol/min/mg (PcISPS activity detected from 2-week-old plant material, Arabidopsis thaliana line 8)
Source tissue: leaf (of transgenic Arabidopsis thaliana)
Cloning: into the pQE50 vector for expression in Escherichia coli, into the binary vector pBinAR for transformation of Agrobacterium tumefaciens and generating transgenic Arabidopsis thaliana plants
Names used: isoprene synthase; ISPS; PcISPS

Vickers, C.E.; Possell, M.; Cojocariu, C.I.; Velikova, V.B.; Laothawornkitkul, J.; Ryan, A.; Mullineaux, P.M.; Hewitt, C.N. isoprene synthesis protects transgenic tobacco plants from oxidative stress (2009), Plant Cell Environ., 32, 520-531.
Organisms: Populus alba
Protein: ispS1 (A9Q7C9)
Natural substrates and products: dimethylallyl diphosphate -> isoprene + diphosphate (product: isoprene (2-methyl-1,3-butadiene) emission represents a significant loss of carbon to those plant species that synthesize this highly volatile and reactive compound, isoprene has major impacts on atmospheric chemistry)
Localisation: chloroplast
Source tissue: leaf (use for DNA extraction)
Thermal stability: thermotolerance of photosynthesis against transient high-temperature episodes can only be observed in lines emitting high levels of isoprene
Stability: endogenous isoprene emission of plants plays a protective role against three abiotic stresses (heat, combined heat/light and ozone-induced oxidative stress)
Oxidation stability: isoprene-emitting plants are highly resistant to ozone-induced oxidative damage compared with their non-emitting azygous controls, endogenously produced isoprene provides protection from oxidative damage
Cloning: transformation of tobacco with an isoprene synthase gene extracted from poplar, obtained plants emitting isoprene at levels comparable to a naturally emitting species, full-length and truncated isoprene synthase cDNAs are amplified
Names used: isoprene synthase

Fortunati, A.; Barta, C.; Brilli, F.; Centritto, M.; Zimmer, I.; Schnitzler, J.P.; Loreto, F. Isoprene emission is not temperature-dependent during and after severe drought-stress: a physiological and biochemical analysis (2008), Plant J., 55, 687-697.
Organisms: Populus nigra
Protein: IspS (A0PFK2)
Natural substrates and products: dimethylallyl diphosphate -> isoprene + diphosphate (product: isoprene is an important molecule for ameliorating abiotic stresses)
Metals and ions: Mg2+ (included in assay medium)
Inhibitors (-): When photosynthesis is completely inhibited by a 35-day drought stress, the isoprene emission of plants grown at 25°C and 35°C is strongly inhibited but still measurable, averaging 7.5 nmol/qm/sec. After a 3-day re-watering phase, the isoprene emission rate recovers in plants grown at both 25°C and 35°C.
Specific activity: A much higher PnISPS activity sustains high rates of isoprene emission in plants grow at 35°C before drought stress. Large reductions of PnISPS activity have no relevant effect on isoprene emission in conditions of mild drought stress. The PnISPS activities of leaves grown at 35°C do not recover the original rates once drought stress is relieved.; ISPS activity decreases before isoprene emission during drought development, indicating a tighter control of the emission at a transcriptional or post-transcriptional level under moderate drought stress, at 25°C and 35°C.; PnISPS activity is generally related to isoprene emission rates along the drought treatment; Prior to the imposition of drought stress, plants grown at 35°C show much higher PnISPS activities than plants grown at 25°C. Drought stress negatively influences PnISPS activity, especially in plants grow at 35°C. In these plants, PnISPS activity starts to decrease when drought stress is mild and only partially recovered after re-watering. In plants grown at 25°C, the inhibition of PnISPS activity occurred more slowly and only became evident when the stress is severe. At 25°C, PnISPS activity recovers rapidly and completely upon re-watering.
Localisation: chloroplast
Source tissue: leaf
Temperature optimum: 30 °C (assay at)
Stability: isoprene biosynthesis by ISPS is relatively unaffected by drought
Names used: isoprene synthase; ISPS; PnISPS

Rasulov, B.; Copolovici, L.; Laisk, A.; Niinemets, U. Postillumination isoprene emission: in vivo measurements of dimethylallyldiphosphate pool size and isoprene synthase kinetics in aspen leaves (2009), Plant Physiol., 149, 1609-1618.
Organisms: Populus tremula x Populus tremuloides
Protein: hybrid
Natural substrates and products: dimethylallyl diphosphate -> isoprene + diphosphate (the control on foliar isoprene emission is shared between the activity of isoprene synthase, the terminal enzyme catalyzing isoprene formation from dimethylallyl diphosphate and the pool size of dimethyl allyldiphosphate); dimethylallyl diphosphate pool is directly associated with isoprene synthesis
KM: 0.0038 mM for dimethylallyl diphosphate (Km of 3.8 miromol/qm are estimated from the Lineweaver-Burks plot); 0.26 mM for dimethylallyl diphosphate (using an appropriate conversion factor between area-and volume-based units)
Specific activity: activity of isoprene synthase remains constant during postillumination process; isoprene synthase mainly operates under substrate limitation and short-term light, CO2 and O2 dependencies of isoprene emission result from variation in dimethylallyl diphosphate pool size rather than from modifications in isoprene synthase activity; maximum capacity of isoprene synthase of Vmax of 110 nmol/qm/s are estimated
Localisation: chloroplast
Source tissue: leaf (from one year old seedlings of hybrid aspen clone 200 which are grown under photosynthetic photon flux density of 0.5 mmol qm/s with 14 light period. Air temperature is kept at 25°C during the day and 20°C during the night, relative air humidity is 60%. Plants are watered daily with distilled water and once per weak with a combined nutrient solution containing macro- and microelements)
pH range: 7.7-8.2 (broad pH-optimum)
Names used: isoprene synthase

Lindberg, P.; Park, S.; Melis, A. Engineering a platform for photosynthetic isoprene production in cyanobacteria, using Synechocystis as the model organism (2010), Metab. Eng., 12, 70-79.
Organisms: Pueraria montana var. lobata
Protein: ISPS (Q6EJ97)
Subunits: x * 65000, SDS-PAGE
Molecular weight: 65000 Da (x * 65000, SDS-PAGE)
Cloning: His-tagged version expressed in Escherichia coli, after codon-use optimization expressed in Synechocystis sp. PCC6803
Names used: isoprene synthase

Wiberley, A.E.; Donohue, A.R.; Westphal, M.M.; Sharkey, T.D. Regulation of isoprene emission from poplar leaves throughout a day (2009), Plant Cell Environ., 32, 939-947.
Organisms: Populus trichocarpa
Substrates and products: dimethylallyl diphosphate -> isoprene + diphosphate
Source tissue: leaf
Names used: isoprene synthase